dTDP-6-deoxy-D-allose (cpd08710) in ModelSEED biochemistry

formula C16H24N2O15P2, charge -2, mass 546.0; SMILES Cc1cn([C@H]2C[C@H](O)[C@@H](COP(=O)([O-])OP(=O)([O-])O[C@H]3O[C@H](C)[C@@H](O)[C@@H](O)[C@H]3O)O2)c(=O)[nH]c1=O; InChIKey ZOSQFDVXNQFKBY-BVSJMFFESA-L

Synonyms: dTDP-6-deoxy-alpha-D-allose; thymidine 5'-[3-(6-deoxy-alpha-D-allopyranosyl) diphosphate]

KEGG C11912; MetaCyc CPD-15926; ChEBI 74143

Consumed in:
- dTDP-6-deoxy-D-allose => 2 H+ + dTDP-4-oxo-6-deoxy-D-allose (rxn04300)
- dTDP-6-deoxy-D-allose + 5-O-beta-D-Mycaminosyltylonolide <=> H+ + dTDP + Demethyllactenocin (rxn04312, EC 2.4.1.317)
- NAD + dTDP-6-deoxy-D-allose <=> NADH + H+ + dTDP-4-oxo-6-deoxy-D-allose (rxn39720, EC 1.1.1.364)
- NADP + dTDP-6-deoxy-D-allose <=> NADPH + H+ + dTDP-4-oxo-6-deoxy-D-allose (rxn40331)
- dTDP-6-deoxy-D-allose + NAD-P-OR-NOP <=> H+ + dTDP-4-oxo-6-deoxy-D-allose + NADH-P-OR-NOP (rxn40699, EC 1.1.1.364)
- dTDP-6-deoxy-D-allose + Mycinamicin VII <=> H+ + dTDP + Mycinamicin VI (rxn48415)
- dTDP-6-deoxy-D-allose + 5-O-beta-D-Mycaminosyltylonolide <=> H+ + dTDP + demethyllactenocin (rxn48982)